Cardiolipin synthesis
Mus musculus, MitoCarta3.0 (Rath et al. 2021, PMID:33174596)

Parent terms: is a Lipid metabolism

Members (16):
- Agpat4 (1-acylglycerol-3-phosphate O-acyltransferase 4): (outer membrane)
- Agpat5 (1-acylglycerol-3-phosphate O-acyltransferase 5): (outer membrane)
- Crls1 (cardiolipin synthase 1): (inner membrane)
- Gpam (glycerol-3-phosphate acyltransferase, mitochondrial): (membrane)
- Gpat2 (glycerol-3-phosphate acyltransferase 2, mitochondrial): (outer membrane)
- Hadha (hydroxyacyl-CoA dehydrogenase trifunctional multienzyme complex subunit alpha): (inner membrane)
- Pgs1 (phosphatidylglycerophosphate synthase 1): (inner membrane)
- Pld6 (phospholipase D family member 6): (outer membrane)
- Plscr3 (phospholipid scramblase 3): (inner membrane)
- Pnpla8 (patatin-like phospholipase domain containing 8): (inner membrane)
- Prelid1 (PRELI domain containing 1): (intermembrane space)
- Prelid3a (PRELI domain containing 3A): (intermembrane space)
- Ptpmt1 (protein tyrosine phosphatase, mitochondrial 1): (inner membrane)
- Tafazzin (tafazzin, phospholipid-lysophospholipid transacylase): (intermembrane space)
- Tamm41 (TAM41 mitochondrial translocator assembly and maintenance homolog): (inner membrane)
- Triap1 (TP53 regulated inhibitor of apoptosis 1): (intermembrane space)
